Network: GAL-GALR signaling pathway
KEGG network element N01793, Homo sapiens
Type: Reference

Definition:
GAL -> GALR -> GNAO1,GNAI,GNA11/12/13

Steps:
1) GAL activates GALR (GALR1, GALR2, GALR3).
2) GALR activates GNAO1,GNAI,GNA11/12/13 (GNAO1, GNAI1, GNAI2, GNAI3, GNA11, GNA12, GNA13).

Genes:
  GAL; galanin and GMAP prepropeptide (GeneID 51083)
  GALR1; galanin receptor 1 (GeneID 2587)
  GALR2; galanin receptor 2 (GeneID 8811)
  GALR3; galanin receptor 3 (GeneID 8484)
  GNAO1; G protein subunit alpha o1 (GeneID 2775)
  GNAI1; G protein subunit alpha i1 (GeneID 2770)
  GNAI2; G protein subunit alpha i2 (GeneID 2771)
  GNAI3; G protein subunit alpha i3 (GeneID 2773)
  GNA11; G protein subunit alpha 11 (GeneID 2767)
  GNA12; G protein subunit alpha 12 (GeneID 2768)
  GNA13; G protein subunit alpha 13 (GeneID 10672)

Network maps:
  Hormone/cytokine signaling (nt06325)

References:
  Brzozowska M and Calka J. Review: Occurrence and Distribution of Galanin in the Physiological and Inflammatory States in the Mammalian Gastrointestinal Tract. Front Immunol 11:602070 (2020) doi:10.3389/fimmu.2020.602070
  Liu HX and Hokfelt T. The participation of galanin in pain processing at the spinal level. Trends Pharmacol Sci 23:468-74 (2002) doi:10.1016/s0165-6147(02)02074-6
